Pathway: 7,8-dihydroneopterin triphosphate biosynthesis
Organism: Escherichia coli O17:K52:H18 (strain UMN026 / ExPEC)

Class: Cofactor biosynthesis

Sub-pathway: 7,8-dihydroneopterin triphosphate from GTP
Step 1 of 1: GTP cyclohydrolase 1, gene folE (ECUMN_2487), UniProt B7NCI3, EC 3.5.4.16
  GTP + H2O = 7,8-dihydroneopterin 3'-triphosphate + formate + H(+) [RHEA:17473]
  Evidence for the pathway: by sequence model
